MNXR180922: cytochrome b6/f complex

Reaction: 2 Plastocyanin(Cu+) + oxidized plastoquinone = 2 Plastocyanin(Cu2+) + reduced plastoquinone
Not balanced or not checked.
Compounds:
- Plastocyanin(Cu+) (MNXM145921; biggM:pcrd)
- oxidized plastoquinone (MNXM588579; seedM:cpd30517)
- Plastocyanin(Cu2+) (MNXM145922; biggM:pcox)
- reduced plastoquinone (MNXM681088; seedM:cpd30519)

The same reaction in each source database:
- ModelSEED rxn35363 (cytochrome b6/f complex; R_CBFC): 2 Plastocyanin(Cu2+) + reduced plastoquinone = 2 Plastocyanin(Cu+) + oxidized plastoquinone
